Reaction: tRNA(Trp) (MNXM1091281) + D-tryptophan (MNXM1373) = D-tryptophanyl-tRNA(Trp) (MNXM1563308) + H2O (WATER)
Not balanced or not checked.

The same reaction in each source database:
- Rhea: D-tryptophanyl-tRNA(Trp) + H2O = tRNA(Trp) + D-tryptophan

Names: D-aminoacyl-tRNA deacylase
EC numbers: 3.1.1.96 (D-aminoacyl-tRNA deacylase)
Source identifiers: Rhea 69799
MetaNetX MNXR201332
